BD 1008
Mus musculus, Comparative Toxicogenomics Database, MeSH C085527

BD 1008 analog binds to protein:
- Sigmar1 (PMID 11426838)
